Source: MetaCyc pathway diagram

Processes:
1. L-rhamnopyranose => L-rhamnofuranose
2. NAD+ + L-rhamnofuranose <=> H+ + L-rhamnono-1,4-lactone + NADH
   catalysed by: NAD(P)+-dependent L-rhamnose 1-dehydrogenase; NAD+-dependent L-rhamnose 1-dehydrogenase (inhibited by Co2+, Zn2+, iodoacetate, Cu2+, EDTA, Mg2+, p-mercuribenzoate); NAD+-dependent L-rhamnose 1-dehydrogenase
3. NAD(P)+ + L-rhamnofuranose => H+ + NAD(P)H + L-rhamnono-1,4-lactone
   catalysed by: NAD(P)+-dependent L-rhamnose 1-dehydrogenase
4. H2O + L-rhamnono-1,4-lactone => L-rhamnonate + H+
   catalysed by: L-rhamnono-γ-lactonase (inhibited by Fe2+, Zn2+, Cu2+)
5. L-rhamnonate => H2O + 2-dehydro-3-deoxy-L-rhamnonate
   catalysed by: RhmD; L-rhamnoate dehydratase; L-rhamnonate dehydratase
6. 2-dehydro-3-deoxy-L-rhamnonate <=> pyruvate + (S)-lactaldehyde
   catalysed by: YfaU; 2-keto-3-deoxy-L-rhamnoate aldolase
7. NADP+ + H2O + (S)-lactaldehyde => NADPH + 2 H+ + (S)-lactate
   catalysed by: NAD(P)+ L-lactaldehyde dehydrogenase
8. (S)-lactaldehyde + H2O + NAD+ => 2 H+ + NADH + (S)-lactate
   catalysed by: L-lactaldehyde dehydrogenase; Caur_2283; lactaldehyde dehydrogenase (inhibited by N-ethylmaleimide, iodoacetamide); YulA; NAD+-dependent L-lactaldehyde dehydrogenase; AldA (needs or is activated by a sulfhydryl group) (inhibited by iodoacetate, (S)-lactaldehyde, Cu2+, NADH); NAD(P)+ L-lactaldehyde dehydrogenase

Pathway name: L-rhamnose degradation II

Identifier: PWY-6713
